Organism: Xanthomonas campestris pv. campestris (strain 8004)

Sub-pathway: glycine from L-serine
Step 1 of 1: Serine hydroxymethyltransferase, gene glyA (XC_3544), UniProt Q4UQT6, EC 2.1.2.1
  (6R)-5,10-methylene-5,6,7,8-tetrahydrofolate + glycine + H2O = (6S)-5,6,7,8-tetrahydrofolate + L-serine [RHEA:15481]
  Cofactors: pyridoxal 5'-phosphate
  Location: Cytoplasm
  Evidence for the pathway: by sequence model

Pathway: glycine biosynthesis (amino-acid biosynthesis) in Xanthomonas campestris pv. campestris (strain 8004).
